A lipid-related gene of Homo sapiens (LIPID MAPS Proteome Database).

EC Number: 5.3.99.5
Summary: This gene encodes a member of the cytochrome P450 superfamily of enzymes. The cytochrome P450 proteins are monooxygenases which catalyze many reactions involved in drug metabolism and synthesis of cholesterol, steroids and other lipids. However, this protein is considered a member of the cytochrome P450 superfamily on the basis of sequence similarity rather than functional similarity. This endoplasmic reticulum membrane protein catalyzes the conversion of prostglandin H2 to thromboxane A2, a potent vasoconstrictor and inducer of platelet aggregation. The enzyme plays a role in several pathophysiological processes including hemostasis, cardiovascular disease, and stroke. Alternatively spliced transcript variants encoding different isoforms have been found for this gene. [provided by RefSeq, Aug 2008]
Catalytic Activity: (5Z,13E)-(15S)-9-alpha,11-alpha-epidioxy-15- hydroxyprosta-5,13-dienoate = (5Z,13E)-(15S)-9-alpha,11-alpha- epoxy-15-hydroxythromboxa-5,13-dienoate.
Cofactor: Name=heme; Xref=ChEBI
Disease: Ghosal hematodiaphyseal dysplasia (GHDD) [MIM
Disease: Note=Thromboxane synthetase deficiency has been detected in some patients with a bleeding disorder due to platelet dysfunction.
Similarity: Belongs to the cytochrome P450 family.
Subcellular Location: Endoplasmic reticulum membrane ; Multi-pass membrane protein .
Subunit: Monomer.
Tissue Specificity: Platelets, lung, kidney, spleen, macrophages and lung fibroblasts.
KEGG pathways: Platelet activation
Reactome pathways: Synthesis of Prostaglandins (PG) and Thromboxanes (TX)
GO function: heme binding (IEA); iron ion binding (IEA); monooxygenase activity (IEA); oxidoreductase activity, acting on paired donors, with incorporation or reduction of molecular oxygen (IEA); thromboxane-A synthase activity (IEA)
GO process: arachidonic acid metabolic process (TAS); cellular chloride ion homeostasis (IEA); cyclooxygenase pathway (TAS); icosanoid metabolic process (TAS); positive regulation of vasoconstriction (IEA); small molecule metabolic process (TAS); xenobiotic metabolic process (TAS)
GO component: endoplasmic reticulum membrane (TAS); integral component of membrane (IEA)
Domains: Cytochrome P450; Cytochrome P450, E-class, group I; Cytochrome P450, conserved site

This is TBXAS1, thromboxane A synthase 1 (platelet) (Homo sapiens).